MNXR169259: reaction in the MetaNetX namespace

Reaction: reduced [NADPH--hemoprotein reductase] + O2 + 5-hydroxy-(6E,8Z,11Z,14Z)-eicosatetraenoate = oxidized [NADPH--hemoprotein reductase] + 5,20-dihydroxy-(6E,8Z,11Z,14Z)-eicosatetraenoate + H2O
Not balanced or not checked.
Compounds:
- reduced [NADPH--hemoprotein reductase] (MNXM1090405; rheaG:11964)
- O2 (MNXM735438; chebi:15379), O2, charge 0, SMILES O=O
- 5-hydroxy-(6E,8Z,11Z,14Z)-eicosatetraenoate (MNXM739654; chebi:65341), C20H31O3, charge -1, SMILES CCCCC/C=C\C/C=C\C/C=C\C=C\C(O)CCCC(=O)[O-]
- oxidized [NADPH--hemoprotein reductase] (MNXM1090406; rheaG:11965)
- 5,20-dihydroxy-(6E,8Z,11Z,14Z)-eicosatetraenoate (MNXM730646; chebi:90715), C20H31O4, charge -1, SMILES O=C([O-])CCCC(O)/C=C/C=C\C/C=C\C/C=C\CCCCCO
- H2O (WATER; mnx:WATER), H2O, charge 0, SMILES [H]O[H]

The same reaction in each source database:
- Rhea 48656: 5-hydroxy-(6E,8Z,11Z,14Z)-eicosatetraenoate + reduced [NADPH--hemoprotein reductase] + O2 = 5,20-dihydroxy-(6E,8Z,11Z,14Z)-eicosatetraenoate + oxidized [NADPH--hemoprotein reductase] + H2O + H(+)
